Organism: Homo sapiens
Source: CORUM
Cell line: BHK cells. Human genes were expressed in hamster cells.
Purification: anti tag coimmunoprecipitation
Reference: PMID 10639137

Subunits (2):
- EXT2 (exostosin glycosyltransferase 2): Exostosin-2
- EXT1 (exostosin glycosyltransferase 1): Exostosin-1

Complex: EXT1-EXT2 complex
EXT1 and EXT2 possess GlcA-T and GlcNAc-T activities in vitro. Compared to ETX1 or EXT2 homodimers, the EXT1-EXT2 complex possesses enhanced glycosyltransferase activity.
Functions: Golgi apparatus; heparan sulfate proteoglycan biosynthetic process
Disease: Inherited mutations in either of the two EXT genes can result in hereditary multiple exostoses.
